# NR3C2
Organism: Homo sapiens

Complexes listed under this subunit:
NR3C2 x2 [PDB; PDB:2ab2, PDB:1ya3, PDB:2aa5, PDB:4tnt, PDB:1y9r, PDB:2abi, PDB:5hcv, PDB:6l88]